Caption: Axitinib, Bevacizumab, Cabozantinib, Nintedanib, Pazopanib, Pegaptanib, Ramuricumab, Ranibizumab, Regorafenib, Sorafenib, Sunitinib, and Vandetanib are approved anti-angiogenic therapies that target VEGF-mediated angiogenesis. Inhibition of a VEGF ligand, a VEGFR binding site, or VEGFR tyrosine kinase activity leads to a reduction in angiogenesis. This strategy can potentially be translated for lymphangiogenesis-targeted drug design. Development of anti-lymphangiogenic therapies may follow the design of anti-angiogenic therapies by interrupting the lymphangiogenic factor VEGF-C, its receptors VEGFR2 and VEGFR3, or the tyrosine kinase activity of VEGFR2 and VEGFR3. HA, hemangiogenic; LA, lymphangiogenic.
Paper: Potential lymphangiogenesis therapies: learning from current anti-angiogenesis therapies - A review. Michael Yamakawa, et al. Med Res Rev. 2018 Sep;38(6):1769-1798. PMC6135718, F5
Pathway figure: Lymphangiogenesis therapies: learning from current anti-angiogenesis therapies - A review
